EC 3.2.1.86: 6-phospho-beta-glucosidase (BRENDA) (part 2 of 2)
Reaction: 6-phospho-beta-D-glucosyl-(1->4)-D-glucose + H2O = D-glucose + D-glucose 6-phosphate

Protein in Lactobacillus gasseri: strain MEP181R65, strain ATCC33323T, strain JCM1031, strain LA2, strain OLL2836, strain MEP181R34, strain MEP181R35, strain MEP181R36, strain MEP181R40, strain MEP181R41 (high activity), strain MEP181R42 (high activity), strain MEP181R43 (high activity), strain MEP181R44 (high activity), strain MEP181R46 (high activity), strain MEP181R48 (high activity), strain MEP181R49 (high activity), strain OLL 2948 and strain MEP181R46 show the highest activity [Honda 2007]; O06532 [Honda 2012]
Natural substrates and products in Lactobacillus gasseri: expression of P-beta-glc induced by lactose is characteristic of Lactobacillus gasseri. Because this lactic acid bacterium is a major inhabitant of the human intestine, this enzyme is a key glycosidase involved in lactose utilization [Honda 2007]
Substrates and products in Lactobacillus gasseri: 2-nitrophenyl-beta-D-glucopyranoside 6-phosphate + H2O -> 2-nitrophenol + beta-D-glucose 6-phosphate [Honda 2012]; the enzyme also shows 6-phospho-beta-galactosidase activity, EC 3.2.1.85 [Honda 2012]
KM in Lactobacillus gasseri: 0.66 mM for 2-nitrophenyl-beta-D-glucopyranoside 6-phosphate (pH 7.0, 40°C) [Honda 2012]; 0.97 mM for 2-nitrophenyl-beta-D-glucopyranoside 6-phosphate (pH 6.0, 50°C) [Honda 2012]
kcat in Lactobacillus gasseri: 2-8 s-1 for 2-nitrophenyl-beta-D-glucopyranoside 6-phosphate (pH 7.0, 40°C) [Honda 2012]; 41 s-1 for 2-nitrophenyl-beta-D-glucopyranoside 6-phosphate (pH 6.0, 50°C) [Honda 2012]
kcat/KM in Lactobacillus gasseri: 44 mM-1 s-1 for 2-nitrophenyl-beta-D-glucopyranoside 6-phosphate (pH 7.0, 40°C) [Honda 2012]; 59 mM-1 s-1 for 2-nitrophenyl-beta-D-glucopyranoside 6-phosphate (pH 7.0, 40°C) [Honda 2012]
Function in Lactobacillus gasseri: metabolism (the enzyme is involved in the metabolic pathway of lactose in Lactobacillus gasseri, overview) [Honda 2012]
Subunits in Lactobacillus gasseri: x * 55000, recombinant enzyme, SDS-PAGE [Honda 2012]
Molecular weight in Lactobacillus gasseri: 55000 Da (x * 55000, recombinant enzyme, SDS-PAGE) [Honda 2012]
pH optimum in Lactobacillus gasseri: 6 [Honda 2012]; 7 [Honda 2012]
Temperature optimum in Lactobacillus gasseri: 40 °C [Honda 2012]; 50 °C [Honda 2012]
Cloning in Lactobacillus gasseri: LacG1, phylogenetic analysis [Honda 2012]; LacG2, phylogenetic analysis, recombinant expression of His6-tagged enzyme in Lactococcus lactis strain MG1363 [Honda 2012]
Purification in Lactobacillus gasseri: native LacG1 to homogeneity by ammonium sulfate fractionation, dialysis, anion exchange and hydroxyapatite chromatography, and ultrafiltration [Honda 2012]; recombinant His6-tagged enzyme LacG2 to homogeneity by nickel affinity and adsorption chromatography, and ultrafiltration [Honda 2012]
Names used in Lactobacillus gasseri: P-beta-glc [Honda 2007]; phospho-beta-glucosidase [Honda 2007]; LacG1 [Honda 2012]; LacG2 [Honda 2012]

Protein in Pectobacterium carotovorum: subsp. carotovorum LY34 [An 2005]
Substrates and products in Pectobacterium carotovorum: 4-methylumbelliferyl-beta-D-glucoside + H2O -> 4-methylumbelliferone + D-glucose [An 2005]; p-nitrophenyl-beta-D-glucopyranoside + H2O -> p-nitrophenol + D-glucose [An 2005]; p-nitrophenyl-beta-D-glucopyranoside-6-phosphate + H2O -> p-nitrophenol + D-glucose 6-phosphate [An 2005]
Metals and ions in Pectobacterium carotovorum: Ca2+ (enhances activity, at 5 mM 11% increase in activity compared to activity without added ion) [An 2005]; Mg2+ (enhances activity, maximal hydrolysis of p-nitrophenyl-beta-D-glucopyranoside at 5 mM, 7% increase in activity compared to activity without added ion) [An 2005]
Inhibitors (-) in Pectobacterium carotovorum: Co2+ (5 mM, 12% inhibition) [An 2005]; Cu2+ (5 mM, 8% inhibition) [An 2005]; Hg2+ (5 mM, complete inhibition) [An 2005]; Mn2+ (5 mM, 14% inhibition) [An 2005]; Zn2+ (5 mM, 13% inhibition) [An 2005]
KM in Pectobacterium carotovorum: 0.21 mM for p-nitrophenyl-beta-D-glucopyranoside (pH 7.0, 40°C) [An 2005]
Specific activity in Pectobacterium carotovorum: 565 µmol/min/mg [An 2005]
Variants in Pectobacterium carotovorum: E182A (inactive mutant) [An 2005]; E374A (inactive mutant) [An 2005]
Subunits in Pectobacterium carotovorum: x * 53000, SDS-PAGE [An 2005]
Molecular weight in Pectobacterium carotovorum: 53000 Da (x * 53000, SDS-PAGE) [An 2005]
pH optimum in Pectobacterium carotovorum: 7 [An 2005]
pH range in Pectobacterium carotovorum: 4-9 (pH 4.0: about 60% of maximal activity, pH 9.0: about 30% of maximal activity) [An 2005]
Temperature optimum in Pectobacterium carotovorum: 40 °C (pH 7.0, hydrolysis of p-nitrophenyl-beta-D-glucopyranoside) [An 2005]
Temperature range in Pectobacterium carotovorum: 20-50 °C (20°C: 55% of maximal activity, 50°C: 48% of maximal activity) [An 2005]
Thermal stability in Pectobacterium carotovorum: 60 °C (10 min, 39% loss of activity) [An 2005]
Names used in Pectobacterium carotovorum: AscB protein [An 2005]

Protein in Erwinia rhapontici: palH (Q9AI65) (strain DSM448, gene palH) [Hall 2009]
Substrates and products in Erwinia rhapontici: an essential cysteine residue is present at the active site. Members of GH4 employ a unique catalytic mechanism for cleavage of the glycosidic bond. GH4 single or double-displacement mechanism [Hall 2009]
Metals and ions in Erwinia rhapontici: Mn2+ [Hall 2009]
Activators (+) in Erwinia rhapontici: NAD+ [Hall 2009]
Localisation in Erwinia rhapontici: soluble [Hall 2009]
Variants in Erwinia rhapontici: E173S (site-directed mutagenesis) [Hall 2009]; E173S/I174V (site-directed mutagenesis) [Hall 2009]; I174V (site-directed mutagenesis) [Hall 2009]
pH optimum in Erwinia rhapontici: 7.5 (assay at) [Hall 2009]
Temperature optimum in Erwinia rhapontici: 25 °C (assay at) [Hall 2009]
Cloning in Erwinia rhapontici: gene palH, palH is present in a cluster of nine genes whose products may facilitate the transport, and metabolism of palatinose in this plant pathogen, phylogenetic analysis, expression of soluble His-tagged wild-type and mutant PalHs in Escherichia coli [Hall 2009]
Purification in Erwinia rhapontici: recombinant soluble His-tagged wild-type and mutant PalHs from Escherichia coli by ultracentrifugation, anion exchange chromatography, and gel filtration [Hall 2009]
Names used in Erwinia rhapontici: 6-phospho-alpha-glucosidase [Hall 2009]; the enzyme belongs to the glycsoylhydrolase family GH4. Glycosyl hydrolase family 4, GH4 is exceptional among the 114 families in this enzyme superfamily. Members of GH4 exhibit unusual cofactor requirements for activity, and an essential cysteine residue is present at the active site [Hall 2009]; PalH [Hall 2009]; phospho-alpha-glucosidase [Hall 2009]

Protein in Oenococcus oeni: studied in [Capaldo 2011, Yang 2017]
Natural substrates and products in Oenococcus oeni: 6-phospho-beta-D-glucosyl-(1->4)-D-glucose + H2O -> D-glucose + D-glucose 6-phosphate [Yang 2017]
Substrates and products in Oenococcus oeni: 2,4-dinitrophenyl 6-phospho-beta-D-glucoside + H2O -> 2,4-dinitrophenol + D-glucose 6-phosphate (high activity) [Capaldo 2011]; the enzyme is not active against non-phosphorylated beta-glucosides [Capaldo 2011]
Localisation in Oenococcus oeni: cytoplasm [Yang 2017]
Subunits in Oenococcus oeni: x * 55000, SDS-PAGE [Capaldo 2011]; x * 55164, calculated from amino acid sequence [Yang 2017]
Molecular weight in Oenococcus oeni: 55000 Da (x * 55000, SDS-PAGE) [Capaldo 2011]
pH optimum in Oenococcus oeni: 5.5 [Capaldo 2011]
Temperature range in Oenococcus oeni: 4-40 °C [Capaldo 2011]
pI in Oenococcus oeni: 6.1 (calculated from amino acid sequence) [Yang 2017]
Cloning in Oenococcus oeni: expressed in Escherichia coli [Capaldo 2011]
Names used in Oenococcus oeni: bglD [Capaldo 2011]; CelD [Capaldo 2011]; phospho-beta-glucosidase [Capaldo 2011, Yang 2017]; bgl-2 [Yang 2017]

Protein in Geobacillus stearothermophilus: gan1D (W8QF82) [Lansky 2017]
Substrates and products in Geobacillus stearothermophilus: lactose 6-phosphate + H2O -> beta-D-galactose-6-phosphate + D-glucose [Lansky 2017]
Expression in Geobacillus stearothermophilus: up-regulated (the enzyme expression is upregulated by D-galactose) [Lansky 2017]
Variants in Geobacillus stearothermophilus: E170Q (catalytic mutant) [Lansky 2017]; W433A (the mutation shifts the enzyme specificity from dual activity to a significant preference toward 6-phospho-beta-glucosidase activity) [Lansky 2017]; W433M (the mutation shifts the enzyme specificity from dual activity to a significant preference toward 6-phospho-beta-glucosidase activity) [Lansky 2017]
Subunits in Geobacillus stearothermophilus: homodimer (2 * 55204, calculated from amino acid sequence) [Lansky 2017]
Molecular weight in Geobacillus stearothermophilus: 115000 Da (gel filtration) [Lansky 2017]
Crystal structure in Geobacillus stearothermophilus: in complex with cellobiose-6-phosphate, 6-phospho-D-galactose or 6-phospho-D-glucose, hanging drop vapor diffusion method, using 16-22% (w/v) polyethylene glycol 8 K, 3% (w/v) methylpentanediol, 0.1 M imidazole buffer pH 6.5 [Lansky 2017]
Names used in Geobacillus stearothermophilus: Gan1D (the enzyme exhibits bifunctional activity, possessing both 6-phospho-beta-galactosidase (primary function) and 6-phospho-beta-glucosidase activities) [Lansky 2017]

Protein in Lactobacillus delbrueckii: subsp. lactis, DSM 7290 [Weber 2000]
Substrates and products in Lactobacillus delbrueckii: o-nitrophenyl-beta-D-galactopyranoside 6-phosphate + H2O -> o-nitrophenol + D-galactose 6-phosphate [Weber 2000]; o-nitrophenyl-beta-D-galactose + H2O -> o-nitrophenol + D-galactose (very low activity) [Weber 2000]; p-nitrophenyl-beta-D-glucopyranoside 6-phosphate + H2O -> p-nitrophenol + D-glucose 6-phosphate [Weber 2000]; p-nitrophenyl-beta-D-glucose + H2O -> p-nitrophenol + D-glucose (very low activity) [Weber 2000]
Cloning in Lactobacillus delbrueckii: expressed in the beta-glucoside-negative strain Lactobacillus helveticus 3036(62), transformed strain is able to grow with arbutin, cellobiose, salicin and methyl-beta-glucoside as substrates [Weber 2000]

Protein in Mycoplasma mycoides: bgl (Q6MSD6) (subsp. mycoides SC) [Vilei 2007]
Natural substrates and products in Mycoplasma mycoides: single nucleotide polymorphism in the bgl gene coding for the 6-phospho-beta-glucosidase is one possible cause of the difference in bacterial virulence among strains of Mycoplasma mycoides subsp. mycoides SC. Bgl does not act as a direct virulence factor, but strains possessing the Bgl isoform Val204 with low hydrolysing activity are more prone to survive in environments that contain high levels of beta-D-glucosides, thus contributing in some extent to mycoplasmaemia [Vilei 2007]
Substrates and products in Mycoplasma mycoides: 4-nitrophenyl beta-D-glucopyranoside + H2O -> 4-nitrophenol + D-glucopyranose (strains expressing the Bgl isoform Val204 show a lower hydrolysing activity on 4-nitrophenyl-beta-D-glucopyranoside when compared to strains that possess the Bgl isoform Ala204) [Vilei 2007]
Names used in Mycoplasma mycoides: 6-phospho-beta-glucosidase [Vilei 2007]

Protein in Lacticaseibacillus casei: strain JCM1134T, strain MEP181R52, strain MEP181R53, strain MEP181R54 and strain NIAI C-9 [Honda 2007]
Names used in Lacticaseibacillus casei: P-beta-glc [Honda 2007]; phospho-beta-glucosidase [Honda 2007]

Protein in Lactobacillus acidophilus: strain JCM1132T and LA117 [Honda 2007]
Names used in Lactobacillus acidophilus: P-beta-glc [Honda 2007]; phospho-beta-glucosidase [Honda 2007]

Protein in Lactobacillus amylovorus: strain MEP181R45, strain MEP181R50 and strain MEP181R51 [Honda 2007]
Names used in Lactobacillus amylovorus: P-beta-glc [Honda 2007]; phospho-beta-glucosidase [Honda 2007]

Protein in Lactobacillus crispatus: strain MEP181R55 and strain MEP181R56 [Honda 2007]
Names used in Lactobacillus crispatus: P-beta-glc [Honda 2007]; phospho-beta-glucosidase [Honda 2007]

Protein in Lactobacillus johnsonii: strain JCM1017 and strain JCM2122 [Honda 2007]
Names used in Lactobacillus johnsonii: P-beta-glc [Honda 2007]; phospho-beta-glucosidase [Honda 2007]

Protein in Limosilactobacillus fermentum: very low activity in strain MEP181R57 and MEP181R58 [Honda 2007]
Names used in Limosilactobacillus fermentum: P-beta-glc [Honda 2007]; phospho-beta-glucosidase [Honda 2007]

Protein in Limosilactobacillus mucosae: strain OLL2848, strain MEP181R67 (very low activity), strain MEP181R68 (low activity), strain MEP181R70 (low activity), strain MEP181R72 (very low activity), strain MEP181R74, strain MEP181R75 (very low activity) [Honda 2007]
Names used in Limosilactobacillus mucosae: P-beta-glc [Honda 2007]; phospho-beta-glucosidase [Honda 2007]

Protein in Streptococcus pyogenes M1 GAS SF370: rpoY (Q1JK37) (gene Spy1599) [Stepper 2013]
Substrates and products in Streptococcus pyogenes M1 GAS SF370: 4-nitrophenyl beta-D-glucopyranoside 6-phosphate + H2O -> 4-nitrophenol + beta-D-glucose 6-phosphate [Stepper 2013]; the enzyme SPy1599 contains a phosphate-binding pocket in the active site and has specific 6-phospho-beta-glucosidase activity. No or very poor activity with 4-nitrophenyl derivatives of galactose, glucose, xylose, galactose 6-phosphate, N-acetyl-D-galactosamine, and N-acetyl-D-glusosamine [Stepper 2013]

Protein in Lactobacillus gasseri ATCC 33323: O06532 [Honda 2012]
Substrates and products in Lactobacillus gasseri ATCC 33323: 2-nitrophenyl-beta-D-glucopyranoside 6-phosphate + H2O -> 2-nitrophenol + beta-D-glucose 6-phosphate [Honda 2012]; the enzyme also shows 6-phospho-beta-galactosidase activity, EC 3.2.1.85 [Honda 2012]

Protein in Lactococcus lactis: studied in [Simons 1993]
Substrates and products in Lactococcus lactis: o-nitrophenyl-beta-D-galactopyranoside 6-phosphate + H2O -> o-nitrophenol + D-galactose 6-phosphate [Simons 1993]

Protein in Erwinia rhapontici DSM 448: palH (Q9AI65) (strain DSM448, gene palH) [Hall 2009]
Substrates and products in Erwinia rhapontici DSM 448: an essential cysteine residue is present at the active site. Members of GH4 employ a unique catalytic mechanism for cleavage of the glycosidic bond. GH4 single or double-displacement mechanism [Hall 2009]

Protein in Geobacillus stearothermophilus T-1: gan1D (W8QF82) [Lansky 2017]
Substrates and products in Geobacillus stearothermophilus T-1: lactose 6-phosphate + H2O -> beta-D-galactose-6-phosphate + D-glucose [Lansky 2017]

Protein in Streptococcus pyogenes M1: SPy_1599 (Q99YP9) [Kwan 2016]
Substrates and products in Streptococcus pyogenes M1: 4-nitrophenyl 6-phospho-beta-glucoside + H2O -> 4-nitrophenol + D-glucose 6-phosphate [Kwan 2016]

Protein in Lactobacillus acidophilus JCM 1132T: strain JCM1132T and LA117 [Honda 2007]

References:
[Simons 1993] Simons, G.; Nijhuis, M.; de Vos, W. Integration and gene replacement in the Lactococcus lactis lac operon: Induction of a cryptic phospho-beta-glucosidase in LacG-deficient strains (1993), J. Bacteriol., 175, 5168-5175.
[Weber 2000] Weber, B.A.; Klein, J.R.; Henrich, B. Expression of the phospho-beta-glycosidase ArbZ from Lactobacillus delbrueckii subsp. lactis in Lactobacillus helveticus: substrate induction and catabolite repression (2000), Microbiology, 146, 1941-1948.
[An 2005] An, C.L.; Lim, W.J.; Hong, S.Y.; Shin, E.C.; Kim, M.K.; Lee, J.R.; Park, S.R.; Woo, J.G.; Lim, Y.P.; Yun, H.D. Structural and biochemical analysis of the asc operon encoding 6-phospho-beta-glucosidase in Pectobacterium carotovorum subsp. carotovorum LY34 (2005), Res. Microbiol., 156, 145-153.
[Vilei 2007] Vilei, E.M.; Correia, I.; Ferronha, M.H.; Bischof, D.F.; Frey, J. beta-D-Glucoside utilization by Mycoplasma mycoides subsp. mycoides SC: possible involvement in the control of cytotoxicity towards bovine lung cells (2007), BMC Microbiol., 7, 31.
[Honda 2007] Honda, H.; Kataoka, F.; Nagaoka, S.; Kawai, Y.; Kitazawa, H.; Itoh, H.; Kimura, K.; Taketomo, N.; Yamazaki, Y.; Tateno, Y.; Saito, T. beta-Galactosidase, phospho-beta-galactosidase and phospho-beta-glucosidase activities in Lactobacilli strains isolated from human faeces (2007), Lett. Appl. Microbiol., 45, 461-466.
[Hall 2009] Hall, B.G.; Pikis, A.; Thompson, J. Evolution and biochemistry of family 4 glycosidases: implications for assigning enzyme function in sequence annotations (2009), Mol. Biol. Evol., 26, 2487-2497.
[Capaldo 2011] Capaldo, A.; Walker, M.; Ford, C.; Jiranek, V. beta-Glucoside metabolism in Oenococcus oeni: Cloning and characterization of the phospho-beta-glucosidase CelD (2011), J. Mol. Catal. B, 69, 27-34.
[Stepper 2013] Stepper, J.; Dabin, J.; Eklof, J.M.; Thongpoo, P.; Kongsaeree, P.; Taylor, E.J.; Turkenburg, J.P.; Brumer, H.; Davies, G.J. Structure and activity of the Streptococcus pyogenes family GH1 6-phospho-beta-glucosidase SPy1599 (2013), Acta Crystallogr. Sect. D, 69, 16-23.
[Honda 2012] Honda, H.; Nagaoka, S.; Kawai, Y.; Kemperman, R.; Kok, J.; Yamazaki, Y.; Tateno, Y.; Kitazawa, H.; Saito, T. Purification and characterization of two phospho-?-galactosidases, LacG1 and LacG2, from Lactobacillus gasseri ATCC33323 (2012), J. Gen. Appl. Microbiol., 58, 11-17.
[Lansky 2017] Lansky, S.; Zehavi, A.; Belrhali, H.; Shoham, Y.; Shoham, G. Structural basis for enzyme bifunctionality - the case of Gan1D from Geobacillus stearothermophilus (2017), FEBS J., 284, 3931-3953 .
[Kwan 2016] Kwan, D.H.; Jin, Y.; Jiang, J.; Chen, H.M.; Koetzler, M.P.; Overkleeft, H.S.; Davies, G.J.; Withers, S.G. Chemoenzymatic synthesis of 6-phospho-cyclophellitol as a novel probe of 6-phospho-beta-glucosidases (2016), FEBS Lett., 590, 461-468 .
[Yang 2017] Yang, S.; Chen, Q.; Li, Y.; Xing, Y.; He, L.; Liu, S. Coloring and bioinformatic analysis of the phospho-beta-glucosidase gene in Oenococcus oeni (2017), J. Chin. Inst. Food Sci. Technol., 17, 197-205 .